Organism: Homo sapiens
Source: OmniPath curated lncRNA targets

Targets, direction not stated (3):
- TERF2 (telomeric repeat binding factor 2): lncrnadb; PMID 19716786
- TBPL1 (TATA-box binding protein like 1): lncrnadb; PMID 19716786
- ORC1 (origin recognition complex subunit 1): lncrnadb; PMID 19716786

lncRNA: TERRA
